Organism: Staphylococcus saprophyticus subsp. saprophyticus (strain ATCC 15305 / DSM 20229 / NCIMB 8711 / NCTC 7292 / S-41)

Sub-pathway: chorismate from D-erythrose 4-phosphate and phosphoenolpyruvate
Step 2 of 7: 3-dehydroquinate synthase, gene aroB (SSP1279), UniProt Q49XS1, EC 4.2.3.4
  7-phospho-2-dehydro-3-deoxy-D-arabino-heptonate = 3-dehydroquinate + phosphate [RHEA:21968]
  Cofactors: Co(2+), Zn(2+), NAD(+)
  Location: Cytoplasm
  Evidence for the pathway: by sequence model
Step 3 of 7: 3-dehydroquinate dehydratase, gene aroD (SSP1873), UniProt Q49W41, EC 4.2.1.10
  3-dehydroquinate = 3-dehydroshikimate + H2O [RHEA:21096]
  Function: Involved in the third step of the chorismate pathway, which leads to the biosynthesis of aromatic amino acids. Catalyzes the cis-dehydration of 3-dehydroquinate (DHQ) and introduces the first double bond of the aromatic ring to yield 3-dehydroshikimate.
  Evidence for the pathway: by sequence model
Step 4 of 7: Shikimate dehydrogenase (NADP(+)), gene aroE (SSP1162), UniProt Q49Y37, EC 1.1.1.25
  shikimate + NADP(+) = 3-dehydroshikimate + NADPH + H(+) [RHEA:17737]
  Function: Involved in the biosynthesis of the chorismate, which leads to the biosynthesis of aromatic amino acids. Catalyzes the reversible NADPH linked reduction of 3-dehydroshikimate (DHSA) to yield shikimate (SA).
  Evidence for the pathway: by sequence model
Step 5 of 7: Shikimate kinase, gene aroK (SSP1217), UniProt Q49XY2, EC 2.7.1.71
  shikimate + ATP = 3-phosphoshikimate + ADP + H(+) [RHEA:13121]
  Cofactors: Mg(2+)
  Location: Cytoplasm
  Function: Catalyzes the specific phosphorylation of the 3-hydroxyl group of shikimic acid using ATP as a cosubstrate.
  Evidence for the pathway: by sequence model
Step 6 of 7: 3-phosphoshikimate 1-carboxyvinyltransferase, gene aroA (SSP1280), UniProt Q49XS0, EC 2.5.1.19
  3-phosphoshikimate + phosphoenolpyruvate => 5-O-(1-carboxyvinyl)-3-phosphoshikimate + phosphate [RHEA:21256]
  Location: Cytoplasm
  Evidence for the pathway: by sequence model
Step 7 of 7: Chorismate synthase, gene aroC (SSP1278), UniProt Q49XS2, EC 4.2.3.5
  5-O-(1-carboxyvinyl)-3-phosphoshikimate = chorismate + phosphate [RHEA:21020]
  Cofactors: FMNH2
  Function: Catalyzes the anti-1,4-elimination of the C-3 phosphate and the C-6 proR hydrogen from 5-enolpyruvylshikimate-3-phosphate (EPSP) to yield chorismate, which is the branch point compound that serves as the starting substrate for the three terminal pathways of aromatic amino acid biosynthesis. This reaction introduces a second double bond into the aromatic ring system.
  Evidence for the pathway: by sequence model

Pathway: chorismate biosynthesis (metabolic intermediate biosynthesis) in Staphylococcus saprophyticus subsp. saprophyticus (strain ATCC 15305 / DSM 20229 / NCIMB 8711 / NCTC 7292 / S-41).
